EC 2.8.3.18: succinyl-CoA:acetate CoA-transferase

Other names: SCACT
Class: Transferases (EC 2.-.-.-) > Transferring sulfur-containing groups (EC 2.8.-.-) > CoA-transferases (EC 2.8.3.-)
Reaction catalysed:
- succinyl-CoA + acetate = succinate + acetyl-CoA
Rhea reactions: succinyl-CoA + acetate = succinate + acetyl-CoA (RHEA:35711)
Comments:
- In some bacteria the enzyme catalyzes the conversion of acetate to acetyl-CoA as part of a modified tricarboxylic acid (TCA) cycle.
- In other organisms it converts acetyl-CoA to acetate during fermentation.
- In some organisms the enzyme also catalyzes the activity of EC 2.8.3.27.
Pathways recorded on its proteins:
- Metabolic intermediate biosynthesis; acetyl-CoA biosynthesis (1)

Swiss-Prot proteins (3 in 3 organisms):
- Acetobacter aceti: B3EY95
- Clostridium kluyveri (strain ATCC 8527 / DSM 555 / NBRC 12016 / NCIMB 10680 / K1): cat1 (P38946)
- Fasciola hepatica (Liver fluke): C6EUD4
